Pathway figure: Canonical, non-canonical, and proposed mitomiR biogenesis and transport mechanisms (Created with BioRender
Paper: Mitochondria-Targeting microRNAs (mitomiRs): Potential Mediators of Environmental Mitoepigenetics in Mammalian Spermatogenesis. Vanessa Zak, et al. Biomolecules. 2026 Jun;16(6). PMC13296856, F2
Text mining of the figure suggests these Homo sapiens genes: DROSHA, AGO2, DGCR8

Caption: Canonical, non-canonical, and proposed mitomiR biogenesis and transport mechanisms (Created with BioRender.com). In the canonical pathway, RNA polymerase II transcription produces a primary-miRNA transcript which is cleaved in the nucleus by Drosha, resulting in a pre-miRNA. Transport machinery exports the pre-miRNA to the cytoplasm where it is further cleaved by Dicer, forming the double-stranded RNA duplex. One strand of this duplex becomes the mature miRNA which, when associated with RISC, directs Agonaute protein binding to target specific mRNAs for translation repression or degradation. Non-canonical miRNA pathways bypass one or more canonical steps. Multiple origins and transport pathways are likely involved in mitomiR biogenesis
